Compound: Balhimycin
KEGG compound C15711

## Properties
* Formula: C66H73Cl2N9O24
* Exact mass: 1445.4146
* Mol weight: 1447.23
* Sequence: 0 D-Leu  1 D-Tyr  2 Asn  3 D-Hpg  4 D-Hpg  5 Tyr  6 Dpg
* Type: NRP
* Organism: Amycolatopsis balhimycina
* Gene: 0-2 bpsA [UP:Q939Z1]; 3-5 bpsB [UP:Q939Z0]; 6 bpsC [UP:Q939Y9]

## Comment
* 0 Leu is modified by N-methyl. (i.e. N-Methyl-(R)-leucine, MeLeu)
* 1 and 5 Tyr are modified by (R)-chloro-beta-hydroxy. (i.e. (R)-Chloro-beta-hydroxytyrosine)

## Cross-references
* CAS: 140932-79-2
* PubChem: 47205037
* KNApSAcK: C00016943
* NIKKAJI: J576.498J
